Pathway figure: Power-Law Modeling of Cancer Cell Fates Driven by Signaling Data to Reveal Drug Effects
Paper: Power-Law Modeling of Cancer Cell Fates Driven by Signaling Data to Reveal Drug Effects. Fan Zhang, et al. PLoS One. 2016;11(10):e0165049. PMC5072688, Fig 5
Candidate Homo sapiens genes, from OCR of the figure and alias matching: EGFR, STAT3, CASP3

Caption: An arrow shape edge represents activation and a flat-head edge means inhibition. Pink nodes denote the proteins that have experimental measurements. The dash line denotes the predicted drug effects, i.e., signal transduction is blocked here.
